DVU2934 regulon
Desulfovibrio salexigens DSM 2638, RegPrecise 3

Regulator family: Fis
Regulator locus tag: Desal_3679
Regulog: DVU2934 - Desulfovibrionales
Regulator type: Transcription factor
Regulation mode: activator
Size: 1 genes in 1 operons
Method: comparative genomics reconstruction; positions are relative to the first gene's start codon

Regulated operons:
Operon lpxC
  Sites: TGCAAAAAAACCACA at -161 (score 4); TGTTGTAAAAATACA at -131 (score 4.6); TGTAAAAATACAACT at -128 (score 3.6)
  lpxC (Desal_2604): UDP-3-0-acyl N-acetylglucosamine deacetylase
